MNXR143182: Anteisopentadecanoyl-lipoteichoic acid synthesis (n=24), linked, glucose substituted

Reaction: 24 UDP + Anteisoheptadecanoyllipoteichoic acid (n=24) = 24 UDP-alpha-D-glucose + Anteisoheptadecanoyllipoteichoic acid (n=24)
Not balanced or not checked.

The same reaction in each source database:
- BiGG IPDLTAS (Anteisopentadecanoyl-lipoteichoic acid synthesis (n=24), linked, glucose substituted): 24 UDP C9H11N2O12P2 + Anteisoheptadecanoyllipoteichoic acid (n=24) = 24 UDPglucose + Anteisoheptadecanoyllipoteichoic acid (n=24)
